Pathway figure: Human lung SPM-SCs in health and disease
Paper: Cys-LTs’ Pro-phlogistic Lung Actions Are Regulated by Cys-Maresins. Bruce D. Levy, et al. J Allergy Clin Immunol. ;145(1):335-344. PMC7308163, F1
Text mining of the figure suggests these Mus musculus genes: Lox, oh, da, Gstm4, Mar1

Caption: (A) MCTRs biosynthetic pathway. Healthy and diseased lung tissues were extracted and lipid mediators along with internal standards for quantitation. Representative MS/MS spectra of MCTR1 (B), MCTR2 (C), and MCTR3 (D) (m/z, mass/charge ratio) identified using characteristic diagnostic ions.
